Kinetic measurements of one enzymatic reaction
Schizosaccharomyces pombe: L-saccharopine oxidase (EC 1.5.3.18), fap2 (Q9UTM9). Source: Characterization of two fructosyl-amino acid oxidase homologs of Schizosaccharomyces pombe (PMID 16233628).
  forward direction; recombinant; pH 8, 30 °C; Vmax 0.000112 mol s^-1 g^-1, Km(N6-(L-1,3-Dicarboxypropyl)-L-lysine) 0.00902 M

Reaction: H2O + O2 + N6-(L-1,3-Dicarboxypropyl)-L-lysine <-> L-Glutamate + H2O2 + (S)-2-amino-6-oxohexanoate (SABIO-RK)
KEGG Reaction: R09495
MetaNetX Reaction: MNXR131458
Rhea Reaction: 28212 28211 28213 28210
MetaCyc Reaction: RXN-10744